Causal activity model. Organism: Mus musculus.

1. activity of Nfkbiz [mutant phenotype: PMID 32144162]
   occurs in: mast cell [PMID 32144162]
   part of: gene expression [PMID 32144162]

2. activity of Nfkbiz [mutant phenotype: PMID 32144162]
   occurs in: mast cell [PMID 32144162]
   part of: chemokine production [PMID 32144162]

3. activity of Nfkbiz [mutant phenotype: PMID 32144162]
   occurs in: mast cell [PMID 32144162]
   part of: cytokine production [PMID 32144162]

4. activity of Il33 [direct assay: PMID 32144162]
   part of: gene expression [PMID 32144162]

5. activity of Il33 [direct assay: PMID 32144162]
   part of: cytokine production [PMID 32144162]

6. activity of Il33 [direct assay: PMID 32144162]
   part of: chemokine production [PMID 32144162]

7. activity of Nfkbiz [direct assay: PMID 32144162]
   part of: cellular response to cytokine stimulus [PMID 32144162]

8. activity of Il33 [direct assay: PMID 32144162]
   part of: protein import into nucleus [PMID 32144162]

9. activity of Nfkb1 [direct assay: PMID 32144162]
   occurs in: nucleus [PMID 32144162]

10. activity of Nfkb1 [mutant phenotype: PMID 32144162]
   part of: cytokine production [PMID 32144162]

11. activity of Nfkb1 [mutant phenotype: PMID 32144162]
   part of: chemokine production [PMID 32144162]

Gene products: Il33, Nfkb1, Nfkbiz

Model: Nfkbiz mouse PMID:32144162